GADD45GIP1: innate immunity interactions
Curated in InnateDB. Organism: Homo sapiens.

APP physically associates with GADD45GIP1 (physical association). protein array, PMID 21832049